Candidate Homo sapiens genes, from OCR of the figure and alias matching: ERAP2, RPS26, RPS28, IFNG, ATF4, KPNA2, OXR1, ANKRD12, STK4, MYADM, CD4, NACA, PPIA, UBB, SMAD4, PTGS2, GC, PSMD11, PSMD1, TNF, KPNA1, RPS27A, ELL, CCL20, CXCL10, TIGAR, TP53, JUN, TAF13, AURKA, CDK12, HBEGF, CWC25, C3, BACH1, GAA, PPP3CC, FBXW4, FEA, SRC, BCL11A, TPR, ADO, ALK, SQSTM1, AGO1, PLAUR, MYC, EPM2AIP1

Caption: a Local association plot for gQTL between the rs7305461 variant and expression of the RPS26 gene across naïve and stimulated monocytes. b Identification of naïve-specific coExQTLs at rs7305461 (affecting the co-expression between RPS26 and KPNA2, Pinteraction = 1.01 х 10−13). The expression of RPS26 and KPNA2, coloured by SNP rs7305461 genotype. c Pathway enrichment analysis of the coExQTL for RPS26 and the rs7305461 variant. Pathway-based differential co-expression test was carried out for a group of genes that had allele-specific co-expression relationships for coExQTL at rs7305461 and were enriched with curated gene sets from online pathway databases. The genetic variant of rs7305461 is linked to cg10762038 methylation and RPS26 expression. cg10762038 is correlated with IFT20 (correlation P 3.51 × 1−3) gene from the coExQTL network that are linked to RPS26 expression. d The co-expression between genes can be explained by how rs7305461 affects both methylation and expression. A methylation site (cg07438246) that was linked to RPS26 expression under the influence of a genetic variant has been demonstrated. e Post LPS, coExQTLs are present at rs3110426 and OXR1 expression, with rs3110426 possibly affecting the binding site of ZNF628 transcription activator. f Context-specific co-expression QTL-rs3110426 between OXR1 and PTGS2, Pinteraction = 6.98 х 10−15, allelic expression coloured by SNP rs3110426 genotype. g Pathway enrichment analysis of the co-expression QTL for the rs3110426 variant. The genetic variant of rs3110426 is linked to cg24757533 methylation and OXR1 expression. cg24757533 (Pinteraction < 5.7 × 10−6) is correlated with JMJD6 (correlation P 1−23) and UBALD2 (correlation P 1−17) genes from the coExQTL network that are linked to OXR1 expression. h The effect of rs7305461 on both methylation and expression can explain the co-expression between genes. A methylation site (cg24757533) that was linked to OXR1 expression was found to be influenced by rs3110426. i coExQTL formed post IFN-γ include between the rs2910789 variant ERAP2. j Top condition-specific coExQTL-rs2910789 demonstrating co-expression between ERAP2 and EPM2AIP1 (Pinteraction = 7.09 х 10−16), allelic expression coloured by SNP rs2910789 genotype. k Pathway analysis of ERAP2 co-expressed genes demonstrates highly significant associations with the mitochondria pathway and MYC expression. l ERAP2 expression correlates in an allele-specific manner with mitochondrial count, with rs2910789 influencing the relationship between mitochondrial count and ERAP2 gene expression in IFN-γ-stimulated monocytes
Paper: Genetic determinants of monocyte splicing are enriched for disease susceptibility loci. Isar Nassiri, et al. Nat Commun. 2025;16(NA). PMC12480492, F6
Pathway figure: Condition-specific coExQTLs in stimulated monocytes
